Curated chemical-gene interactions, Comparative Toxicogenomics Database
Organism: Rattus norvegicus

The compound results in increased expression of mRNA:
- Fgf1, Fgfr3, Vegfb, Vegfc (PMID 20583517)
- Angpt1, Vegfa (PMID 18373738)
- Hmox1, Nos1 (PMID 17627722)

The compound results in increased expression of protein:
- Angpt1, Vegfa (PMID 18373738)
- Cat (PMID 18265987)
- Hmox1 (PMID 17627722)
- Nos3 (PMID 19845545)

The compound results in increased expression of:
- Bcl2, Hmox1, Txn1 (PMID 18373738)

The compound results in increased phosphorylation of protein:
- Akt1, Nos3 (PMID 18373738)

The compound results in decreased expression of protein:
- Acta2 (PMID 14996430)

The compound results in decreased activity of protein:
- Pde5a (PMID 19374906)

Interactions in context:
- the compound inhibits the reaction [[Aflatoxin B1 co-treated with Ethanol] results in increased expression of ABCB1 mRNA] (PMID 35608386)
- the compound inhibits the reaction [[Aflatoxin B1 co-treated with Ethanol] results in increased expression of ABCG2 mRNA] (PMID 35608386)
- the compound inhibits the reaction [Epinephrine results in decreased expression of ADIPOQ protein] (PMID 29233027)
- the compound inhibits the reaction [NG-Nitroarginine Methyl Ester results in increased expression of AGTR1B protein] (PMID 32479886)
- the compound inhibits the reaction [[Aflatoxin B1 co-treated with Ethanol] results in increased expression of AKT1 mRNA] (PMID 35608386)
- the compound inhibits the reaction [Oxygen deficiency results in increased phosphorylation of AKT1 protein] (PMID 36940862)
- the compound inhibits the reaction [Cisplatin results in increased expression of BAX protein] (PMID 19152827)
- the compound inhibits the reaction [Streptozocin results in increased expression of BAX mRNA] (PMID 20574430)
- the compound promotes the reaction [Tadalafil inhibits the reaction [Streptozocin results in increased expression of BAX mRNA]] (PMID 20574430)
- Tadalafil promotes the reaction [the compound inhibits the reaction [Streptozocin results in increased expression of BAX mRNA]] (PMID 20574430)
- Testosterone promotes the reaction [the compound inhibits the reaction [Streptozocin results in increased expression of BAX mRNA]] (PMID 20574430)
- Testosterone promotes the reaction [the compound promotes the reaction [Tadalafil inhibits the reaction [Streptozocin results in increased expression of BAX mRNA]]] (PMID 20574430)
- Testosterone promotes the reaction [Tadalafil promotes the reaction [the compound inhibits the reaction [Streptozocin results in increased expression of BAX mRNA]]] (PMID 20574430)
- the compound inhibits the reaction [Streptozocin results in decreased expression of BCL2 mRNA] (PMID 20574430)
- the compound promotes the reaction [Tadalafil inhibits the reaction [Streptozocin results in decreased expression of BCL2 mRNA]] (PMID 20574430)
- Tadalafil promotes the reaction [the compound inhibits the reaction [Streptozocin results in decreased expression of BCL2 mRNA]] (PMID 20574430)
- Testosterone promotes the reaction [the compound inhibits the reaction [Streptozocin results in decreased expression of BCL2 mRNA]] (PMID 20574430)
- Testosterone promotes the reaction [the compound promotes the reaction [Tadalafil inhibits the reaction [Streptozocin results in decreased expression of BCL2 mRNA]]] (PMID 20574430)
- Testosterone promotes the reaction [Tadalafil promotes the reaction [the compound inhibits the reaction [Streptozocin results in decreased expression of BCL2 mRNA]]] (PMID 20574430)
- the compound inhibits the reaction [Cisplatin results in increased activity of CASP3 protein] (PMID 19152827)
- the compound inhibits the reaction [Epinephrine results in increased expression of CASP3 protein] (PMID 29233027)
- the compound inhibits the reaction [Oxygen deficiency results in increased expression of CCNA2 protein] (PMID 36940862)
- the compound inhibits the reaction [Oxygen deficiency results in increased expression of CCND1 protein] (PMID 36940862)
- the compound inhibits the reaction [NG-Nitroarginine Methyl Ester results in increased expression of CYBB protein] (PMID 32479886)
- the compound inhibits the reaction [Aflatoxin B1 results in increased activity of GOT1 protein] (PMID 35608386)
- the compound inhibits the reaction [Aflatoxin B1 results in increased activity of GPT protein] (PMID 35608386)
- the compound inhibits the reaction [[Aflatoxin B1 co-treated with Ethanol] results in increased expression of HIF1A protein] (PMID 35608386)
- Curcumin promotes the reaction [the compound results in increased expression of HMOX1 mRNA] (PMID 17627722)
- Curcumin promotes the reaction [the compound results in increased expression of HMOX1 protein] (PMID 17627722)
- zinc protoporphyrin inhibits the reaction [the compound results in increased expression of HMOX1 mRNA] (PMID 17627722)
- zinc protoporphyrin inhibits the reaction [the compound results in increased expression of HMOX1 protein] (PMID 17627722)
- the compound inhibits the reaction [[Aflatoxin B1 co-treated with Ethanol] results in increased expression of LDHA mRNA] (PMID 35608386)
- the compound inhibits the reaction [Indomethacin results in increased activity of MPO protein] (PMID 16113693)
- the compound inhibits the reaction [[Aflatoxin B1 co-treated with Ethanol] results in increased expression of MYC mRNA] (PMID 35608386)
- the compound inhibits the reaction [[Aluminum Chloride results in increased abundance of Aluminum] which results in decreased expression of NES protein] (PMID 32959702)
- Curcumin promotes the reaction [the compound results in increased expression of NOS1 mRNA] (PMID 17627722)
- [the compound co-treated with Resveratrol] inhibits the reaction [Streptozocin results in decreased expression of NOS1 protein] (PMID 26006044)
- [the compound co-treated with zinc protoporphyrin] results in increased expression of NOS1 mRNA (PMID 17627722)
- [Cisplatin co-treated with the compound] results in increased expression of NOS2 mRNA (PMID 19152827)
- [Cisplatin co-treated with the compound] results in increased expression of NOS2 protein (PMID 19152827)
- [Cisplatin co-treated with the compound] results in increased expression of NOS3 mRNA (PMID 19152827)
- [Cisplatin co-treated with the compound] results in increased expression of NOS3 protein (PMID 19152827)
- [the compound co-treated with Resveratrol] inhibits the reaction [Streptozocin results in decreased expression of NOS3 protein] (PMID 26006044)
- the compound inhibits the reaction [alpha-naphthyl thiourea results in decreased expression of NOS3 mRNA] (PMID 30974023)
- the compound inhibits the reaction [alpha-naphthyl thiourea results in decreased expression of NOS3 protein] (PMID 30974023)
- the compound inhibits the reaction [NG-Nitroarginine Methyl Ester results in decreased expression of NOS3 protein] (PMID 32479886)
- [the compound results in increased expression of NOS3 protein] which results in increased secretion of Nitric Oxide (PMID 19845545)
- the compound inhibits the reaction [Phenylephrine results in increased expression of NPPA mRNA] (PMID 18790048)
- the compound inhibits the reaction [Phenylephrine results in increased expression of NPPB mRNA] (PMID 18790048)
- the compound inhibits the reaction [Oxygen deficiency results in increased expression of PCNA mRNA] (PMID 36940862)
- the compound inhibits the reaction [Oxygen deficiency results in increased expression of PCNA protein] (PMID 36940862)
- [the compound co-treated with Resveratrol] inhibits the reaction [Streptozocin results in increased expression of PDE5A protein] (PMID 26006044)
- the compound inhibits the reaction [[Ethanol co-treated with Aflatoxin B1] results in increased expression of PFKFB3 mRNA] (PMID 35608386)
- the compound inhibits the reaction [Aflatoxin B1 results in increased expression of SLC2A1 mRNA] (PMID 35608386)
- the compound inhibits the reaction [[Aluminum Chloride results in increased abundance of Aluminum] which results in increased expression of SNCA protein] (PMID 32959702)
- the compound inhibits the reaction [NG-Nitroarginine Methyl Ester results in decreased expression of STAR protein] (PMID 32479886)
- the compound inhibits the reaction [[Aflatoxin B1 co-treated with Ethanol] results in increased expression of TGFB1 mRNA] (PMID 35608386)
- the compound inhibits the reaction [[Aluminum Chloride results in increased abundance of Aluminum] which results in increased expression of TNF protein] (PMID 32959702)
- the compound inhibits the reaction [[Aluminum Chloride results in increased abundance of Aluminum] which results in increased expression of VCAM1 protein] (PMID 32959702)
- the compound inhibits the reaction [Aflatoxin B1 results in increased expression of VEGFA mRNA] (PMID 35608386)
- the compound inhibits the reaction [alpha-naphthyl thiourea results in increased expression of VEGFA mRNA] (PMID 30974023)
- the compound inhibits the reaction [alpha-naphthyl thiourea results in increased expression of VEGFA protein] (PMID 30974023)
- the compound inhibits the reaction [[Aluminum Chloride results in increased abundance of Aluminum] which results in decreased expression of VEGFA protein] (PMID 32959702)

Effects on cell and tissue processes:
- the compound inhibits the reaction [Aflatoxin B1 results in increased alkaline phosphatase activity], in Serum (PMID 35608386)
- the compound results in decreased apoptotic process, in Testis, Germ Cells (PMID 18265987)
- the compound results in increased apoptotic process, in Penis, Fibroblasts (PMID 14996430)
- the compound inhibits the reaction [AGT protein modified form results in increased calcium-mediated signaling], in Pulmonary Artery, Muscle, Smooth, Vascular (PMID 15155272)
- the compound inhibits the reaction [Oxygen deficiency results in increased calcium-mediated signaling], in Pulmonary Artery, Muscle, Smooth, Vascular (PMID 15155272)
- the compound inhibits the reaction [Phenylephrine results in increased calcium-mediated signaling], in Pulmonary Artery, Muscle, Smooth, Vascular (PMID 15155272)
- Resveratrol promotes the reaction [the compound inhibits the reaction [Streptozocin results in decreased cGMP biosynthetic process]], in Penis (PMID 26006044)
- the compound inhibits the reaction [Streptozocin results in decreased cGMP biosynthetic process], in Penis (PMID 26006044)
- the compound promotes the reaction [Resveratrol inhibits the reaction [Streptozocin results in decreased cGMP biosynthetic process]], in Penis (PMID 26006044)
- the compound inhibits the reaction [[[Aluminum Chloride results in increased abundance of Aluminum] which affects cGMP metabolic process] which results in decreased abundance of Cyclic GMP], in Brain (PMID 32959702)
- the compound inhibits the reaction [[[Aluminum Chloride results in increased abundance of Aluminum] which results in increased detection of oxidative stress] which results in increased abundance of Glutathione], in Brain (PMID 32959702)
- the compound inhibits the reaction [[[Aluminum Chloride results in increased abundance of Aluminum] which results in increased detection of oxidative stress] which results in increased abundance of Malondialdehyde], in Brain (PMID 32959702)
- the compound inhibits the reaction [Ammonium Chloride results in increased detection of oxidative stress], in Brain (PMID 23343352)
- the compound results in decreased gluconeogenesis, in Hepatocytes (PMID 14577594)
- the compound inhibits the reaction [[Aflatoxin B1 affects glucose metabolic process] which results in decreased abundance of Glucose], in Blood (PMID 35608386)
- the compound inhibits the reaction [alpha-naphthyl thiourea results in decreased glutathione biosynthetic process], in Lung (PMID 30974023)
- the compound inhibits the reaction [alpha-naphthyl thiourea results in decreased glutathione biosynthetic process], in Heart Ventricles (PMID 30974023)
- the compound inhibits the reaction [[[Aluminum Chloride results in increased abundance of Aluminum] which affects glutathione metabolic process] which results in decreased abundance of Glutathione], in Brain (PMID 32959702)
- the compound results in increased glycogen catabolic process, in Hepatocytes (PMID 14577594)
- the compound inhibits the reaction [[Aflatoxin B1 co-treated with Ethanol] results in increased lactate dehydrogenase activity], in Liver (PMID 35608386)
- the compound inhibits the reaction [[[Aflatoxin B1 co-treated with Ethanol] affects lactate metabolic process] which results in increased abundance of Lactic Acid], in Liver (PMID 35608386)
- the compound inhibits the reaction [alpha-naphthyl thiourea results in increased leukocyte migration involved in inflammatory response], in Lung (PMID 30974023)
- the compound inhibits the reaction [alpha-naphthyl thiourea results in increased leukocyte migration involved in inflammatory response], in Pulmonary Artery (PMID 30974023)
- the compound inhibits the reaction [alpha-naphthyl thiourea results in increased leukocyte migration involved in inflammatory response], in Heart Ventricles (PMID 30974023)
- the compound inhibits the reaction [alpha-naphthyl thiourea results in increased leukocyte migration involved in inflammatory response], in Liver (PMID 30974023)
- the compound inhibits the reaction [[alpha-naphthyl thiourea results in increased lipid catabolic process] which results in increased abundance of Malondialdehyde], in Lung (PMID 30974023)
- the compound inhibits the reaction [[alpha-naphthyl thiourea results in increased lipid catabolic process] which results in increased abundance of Malondialdehyde], in Heart Ventricles (PMID 30974023)
- the compound inhibits the reaction [[Epinephrine affects lipid catabolic process] which results in increased abundance of Malondialdehyde], in Serum (PMID 29233027)
- the compound inhibits the reaction [NG-Nitroarginine Methyl Ester results in increased lipid oxidation], in Plasma (PMID 32479886)
- the compound inhibits the reaction [NG-Nitroarginine Methyl Ester results in increased lipid oxidation], in Testis (PMID 32479886)
- the compound inhibits the reaction [NG-Nitroarginine Methyl Ester results in increased lipid oxidation], in Penis (PMID 32479886)
- the compound inhibits the reaction [[NG-Nitroarginine Methyl Ester results in increased lipid oxidation] which results in increased abundance of Malondialdehyde], in Plasma (PMID 32479886)
- the compound inhibits the reaction [[NG-Nitroarginine Methyl Ester results in increased lipid oxidation] which results in increased abundance of Malondialdehyde], in Testis (PMID 32479886)
- the compound inhibits the reaction [[NG-Nitroarginine Methyl Ester results in increased lipid oxidation] which results in increased abundance of Malondialdehyde], in Penis (PMID 32479886)
- the compound inhibits the reaction [Cadmium results in increased membrane lipid catabolic process], in Saliva (PMID 12927907)
- the compound results in decreased membrane lipid catabolic process, in Testis (PMID 18265987)
- the compound inhibits the reaction [[Aluminum Chloride results in increased abundance of Aluminum] which affects memory] (PMID 32959702)
- the compound inhibits the reaction [Epinephrine results in increased necrotic cell death], in Heart (PMID 29233027)
- the compound inhibits the reaction [NG-Nitroarginine Methyl Ester results in increased negative regulation of flagellated sperm motility], in Spermatozoa (PMID 32479886)
- the compound inhibits the reaction [NG-Nitroarginine Methyl Ester results in increased negative regulation of nitric oxide biosynthetic process], in Plasma (PMID 32479886)
- the compound inhibits the reaction [[NG-Nitroarginine Methyl Ester results in increased negative regulation of nitric oxide biosynthetic process] which results in decreased abundance of Nitrogen Oxides], in Plasma (PMID 32479886)
- the compound inhibits the reaction [NG-Nitroarginine Methyl Ester results in increased negative regulation of testosterone secretion], in Serum (PMID 32479886)
- the compound inhibits the reaction [[Aluminum Chloride results in increased abundance of Aluminum] which results in increased neuron apoptotic process], in Hippocampus (PMID 32959702)
- the compound inhibits the reaction [[Aluminum Chloride results in increased abundance of Aluminum] which results in increased neuron apoptotic process], in Cerebral Cortex (PMID 32959702)
- the compound inhibits the reaction [alpha-naphthyl thiourea results in increased nitric oxide biosynthetic process], in Lung (PMID 30974023)
- the compound inhibits the reaction [alpha-naphthyl thiourea results in increased nitric oxide biosynthetic process], in Heart Ventricles (PMID 30974023)
- the compound inhibits the reaction [[Epinephrine affects nitric oxide metabolic process] which results in increased abundance of Nitric Oxide], in Serum (PMID 29233027)
- [Diosmin results in increased positive regulation of response to drug] which results in increased susceptibility to the compound, in Liver (PMID 30026087)
- the compound inhibits the reaction [NG-Nitroarginine Methyl Ester results in increased positive regulation of superoxide anion generation], in Blood (PMID 32479886)
- the compound inhibits the reaction [NG-Nitroarginine Methyl Ester results in increased positive regulation of systemic arterial blood pressure], in Cardiovascular System (PMID 32479886)
- the compound inhibits the reaction [NG-Nitroarginine Methyl Ester results in increased protein oxidation], in Plasma (PMID 32479886)
- the compound inhibits the reaction [NG-Nitroarginine Methyl Ester results in increased protein oxidation], in Testis (PMID 32479886)
- the compound inhibits the reaction [NG-Nitroarginine Methyl Ester results in increased protein oxidation], in Penis (PMID 32479886)
- [the compound co-treated with Resveratrol] inhibits the reaction [Streptozocin results in increased reactive oxygen species biosynthetic process], in Penis (PMID 26006044)
- the compound inhibits the reaction [Epinephrine affects regulation of heart rate], in Heart (PMID 29233027)
- the compound inhibits the reaction [alpha-naphthyl thiourea results in decreased respiratory system process], in Lung (PMID 30974023)
- the compound results in increased response to flavonoid, in Liver (PMID 30026087)
- [the compound results in increased response to flavonoid] which results in increased susceptibility to Diosmin, in Liver (PMID 30026087)
- the compound inhibits the reaction [Cadmium results in increased response to oxidative stress], in Saliva (PMID 12927907)
- the compound results in decreased response to oxidative stress, in Heart, Mitochondria (PMID 18026820)
- the compound results in decreased response to oxidative stress, in Blood Vessels, Endothelial Cells (PMID 19845545)
- the compound inhibits the reaction [NG-Nitroarginine Methyl Ester results in decreased spermatogenesis], in Epididymis (PMID 32479886)
- [the compound co-treated with Resveratrol] inhibits the reaction [Streptozocin results in increased superoxide anion generation], in Penis (PMID 26006044)
- the compound inhibits the reaction [[Aluminum Chloride results in increased abundance of Aluminum] which results in decreased superoxide dismutase activity], in Brain (PMID 32959702)
- [the compound co-treated with Resveratrol] inhibits the reaction [Streptozocin results in decreased testosterone biosynthetic process], in Plasma (PMID 26006044)
- the compound inhibits the reaction [NG-Nitroarginine Methyl Ester results in decreased tissue morphogenesis], in Seminiferous Tubules (PMID 32479886)
- the compound inhibits the reaction [[Aflatoxin B1 affects urea metabolic process] which results in increased abundance of Urea], in Serum (PMID 35608386)
- the compound inhibits the reaction [Phenylephrine results in increased vasoconstriction], in Pulmonary Artery, Muscle, Smooth, Vascular (PMID 15155272)
- the compound inhibits the reaction [Phenylephrine results in increased vasoconstriction], in Pulmonary Artery (PMID 16368379)
- the compound results in decreased vasoconstriction, in Heart (PMID 18241681)
- Atorvastatin affects the reaction [the compound results in increased vasodilation], in Aorta (PMID 15363994)
- the compound results in increased vasodilation, in Aorta (PMID 15363994)
- the compound results in increased vasodilation, in Pulmonary Artery (PMID 16368379)

Compound: Sildenafil Citrate (MeSH D000068677)
